MNXR116156: proline--tRNA ligase

Reaction: L-proline + ATP + a tRNAPro = diphosphate + an L-prolyl-[tRNAPro] + AMP
Not balanced or not checked.
Compounds:
- L-proline (MNXM114; chebi:60039), C5H9NO2, charge 0, SMILES O=C([O-])[C@@H]1CCC[NH2+]1
- ATP (MNXM3; chebi:30616), C10H12N5O13P3, charge -4, SMILES NC1=NC=NC2=C1N=CN2[C@@H]1O[C@H](COP(=O)([O-])OP(=O)([O-])OP(=O)([O-])[O-])[C@@H](O)[C@H]1O
- a tRNAPro (MNXM90667; metacycM:PRO-tRNAs), C28H34N11O21P3*, charge -3, SMILES [*]OP(=O)([O-])OC[C@H]1O[C@@H](N2C=CC(N)=NC2=O)[C@H](O)[C@@H]1OP(=O)([O-])OC[C@H]1O[C@@H](N2C=CC(N)=NC2=O)[C@H](O)[C@@H]1OP(=O)([O-])OC[C@H]1O[C@@H](N2C=NC3=C(N)N=CN=C32)[C@H](O)[C@@H]1O
- diphosphate (MNXM11; chebi:33019), HO7P2, charge -3, SMILES [H]OP(=O)([O-])OP(=O)([O-])[O-]
- an L-prolyl-[tRNAPro] (MNXM167416; metacycM:Charged-PRO-tRNAs), C33H42N12O22P3*, charge -2, SMILES [*]OP(=O)([O-])OC[C@H]1O[C@@H](N2C=CC(N)=NC2=O)[C@H](O)[C@@H]1OP(=O)([O-])OC[C@H]1O[C@@H](N2C=CC(N)=NC2=O)[C@H](O)[C@@H]1OP(=O)([O-])OC[C@H]1O[C@@H](N2C=NC3=C(N)N=CN=C32)[C@H](OC(=O)[C@@H]2CCC[NH2+]2)[C@@H]1O
- AMP (MNXM728294; chebi:456215), C10H12N5O7P, charge -2, SMILES NC1=NC=NC2=C1N=CN2[C@@H]1O[C@H](COP(=O)([O-])[O-])[C@@H](O)[C@H]1O
EC numbers: 6.1.1.15 (proline--tRNA ligase)

The same reaction in each source database:
- MetaCyc PROLINE--TRNA-LIGASE-RXN: a tRNAPro + L-proline + ATP => an L-prolyl-[tRNAPro] + diphosphate + AMP
